dTDP-4-amino-4,6-dideoxygalactose transaminase
Rhea reaction RHEA:10368

Enzyme classification: EC 2.6.1.59, dTDP-4-amino-4,6-dideoxygalactose transaminase
Equation: dTDP-4-amino-4,6-dideoxy-alpha-D-galactose + 2-oxoglutarate = dTDP-4-dehydro-6-deoxy-alpha-D-glucose + L-glutamate
Left side:
- dTDP-4-amino-4,6-dideoxy-alpha-D-galactose [dTDP-4-amino-4,6-dideoxy-α-D-galactose(1−)]: CHEBI:68492; formula C16H26N3O14P2, charge -1; SMILES Cc1cn([C@H]2C[C@H](O)[C@@H](COP(=O)([O-])OP(=O)([O-])O[C@H]3O[C@H](C)[C@H]([NH3+])[C@H](O)[C@H]3O)O2)c(=O)[nH]c1=O
- 2-oxoglutarate [2-oxoglutarate(2−)]: CHEBI:16810; formula C5H4O5, charge -2; SMILES O=C([O-])CCC(=O)C(=O)[O-]
Right side:
- dTDP-4-dehydro-6-deoxy-alpha-D-glucose [dTDP-4-dehydro-6-deoxy-α-D-glucose(2−)]: CHEBI:57649; formula C16H22N2O15P2, charge -2; SMILES Cc1cn([C@H]2C[C@H](O)[C@@H](COP(=O)([O-])OP(=O)([O-])O[C@H]3O[C@H](C)C(=O)[C@H](O)[C@H]3O)O2)c(=O)[nH]c1=O
- L-glutamate [L-glutamate(1−)]: CHEBI:29985; formula C5H8NO4, charge -1; SMILES [NH3+][C@@H](CCC(=O)[O-])C(=O)[O-]
Reaction SMILES (left to right): CC1=CN([C@H]2C[C@H](O)[C@@H](COP(=O)([O-])OP(=O)([O-])O[C@H]3O[C@H](C)[C@H]([NH3+])[C@H](O)[C@H]3O)O2)C(=O)NC1=O.O=C([O-])CCC(=O)C(=O)[O-]>>CC1=CN([C@H]2C[C@H](O)[C@@H](COP(=O)([O-])OP(=O)([O-])O[C@H]3O[C@H](C)C(=O)[C@H](O)[C@H]3O)O2)C(=O)NC1=O.[NH3+][C@@H](CCC(=O)[O-])C(=O)[O-]
Status: approved, chemically balanced.
Gene Ontology function: GO:0019180 dTDP-4-amino-4,6-dideoxygalactose:2-oxoglutarate transaminase activity
Cross-references: KEGG R04438; EcoCyc RFFTRANS-RXN; MetaCyc RFFTRANS-RXN

Enzymes curated in Swiss-Prot (1 proteins, 1 organisms):
- Escherichia coli (strain K12): wecE, dTDP-4-amino-4,6-dideoxygalactose transaminase (P27833; experimental; PMID:15271350)

Literature: PMID:15271350, PMID:4928644, PMID:17905981
